MNXR177453: RXN-9241.c

Reaction: O2 + 2-methoxy-6-(all-trans-nonaprenyl)phenol = 2-methoxy-6-(all-trans-nonaprenyl)benzene-1,4-diol + H2O
Not balanced or not checked.
Compounds:
- O2 (MNXM735438; chebi:15379), O2, charge 0, SMILES O=O
- 2-methoxy-6-(all-trans-nonaprenyl)phenol (MNXM8068; chebi:84522), C52H80O2, charge 0, SMILES COC1=C(O)C(C/C=C(\C)CC/C=C(\C)CC/C=C(\C)CC/C=C(\C)CC/C=C(\C)CC/C=C(\C)CC/C=C(\C)CC/C=C(\C)CCC=C(C)C)=CC=C1
- 2-methoxy-6-(all-trans-nonaprenyl)benzene-1,4-diol (MNXM9853; chebi:84529), C52H80O3, charge 0, SMILES COC1=C(O)C(C/C=C(\C)CC/C=C(\C)CC/C=C(\C)CC/C=C(\C)CC/C=C(\C)CC/C=C(\C)CC/C=C(\C)CC/C=C(\C)CCC=C(C)C)=CC(O)=C1
- H2O (WATER; mnx:WATER), H2O, charge 0, SMILES [H]O[H]
EC numbers: 1.14.3.-

The same reaction in each source database:
- ModelSEED rxn25468 (RXN-9241.c): O2 + 2 H+ + 2-methoxy-6-(all-trans-nonaprenyl)phenol = H2O + 2-methoxy-6-all trans-nonaprenyl-2-methoxy-1,4-benzoquinol
